# CCL23 (Myeloid progenitor inhibitory factor-1 / MPIF-1)
Organism: Homo sapiens

Receptors in cell-cell communication lists:
- CCR1 (C-C chemokine receptor type 1): listed by Kirouac 2010